Organism: Homo sapiens
Category: Metabolite Pathway / Drug Action

Description:
Propofol is sedative-hypnotic agent injected intravenously to induce and maintain general anaesthesia causing unconsciousness in order to preform surgery. The injection of Propofol produces hypnosis rapidly within 40 seconds from the start of the injection. The rapid rate of induction is caused by the speed in which Propofol can travel through the blood plasma to the CNS. Recovery from Propofol induced anaesthesia is also rapid, with few side-effects. In the CNS Propofol inhibits voltage-gated sodium channels in the axon of neurons. This sodium ions from entering the neuron, and therefore prevents depolarization. The prevention of depolarization means the neuron cannot fire, which means it cannot send an action potential to the presynapse, which then cannot release neurotransmitters to signal the next neuron to fire. Propofol further ensures no action potential can occur by activating GABA A receptors. Propofol attaches to subunit beta-2 and subunit beta-3 of the GABA A receptors. GABA A receptors increase the amount of chloride ions entering the postsynaptic neuron which causes hyperpolarization. Hyperpolarization is when the potential is a negative value, which makes depolarization more difficult to achieve, further preventing neurons from firing action potentials. This inactivity in the brain causes a sedative-hypnotic effect. Propofol also travels to skeletal muscles where it inhibits a voltage-gated sodium channel with protein type 4 subunit alpha. This specific voltage-gated sodium channel is only present in skeletal muscles. Voltage-gated sodium channels in skeletal muscles perpetuate action potentials in the tubule from the depolarization caused by nicotinic Acetylcholine receptors (nAchR). The prevention of action potential in the muscle cell prevents the muscle from contracting.

Proteins:
Gamma-aminobutyric acid receptor subunit beta-2 (GABRB2, P47870); Gamma-aminobutyric acid receptor subunit gamma-2 (GABRG2, P18507); Gamma-aminobutyric acid receptor subunit alpha-1 (GABRA1, P14867); Sodium channel subunit beta-2 (SCN2B, O60939); Sodium channel subunit beta-1 (SCN1B, Q07699); Sodium channel protein type 2 subunit alpha (SCN2A, Q99250)

Compounds and other labels in the diagram:
Chloride ion; Propofol; Sodium; γ-Aminobutyric acid

References:
PMID 29126136, PMID 2465923, PMID 15489334, PMID 2847710, PMID 25124326, PMID 27789573, PMID 8264558, PMID 11328646, PMID 16924025, PMID 20485450

Pathway: Propofol Action Pathway (SMP0125089, PW126624)